Causal activity model. Organism: Mus musculus.

1. activity of Ndp [mutant phenotype: PMID 28575130]
   is causally upstream of or within action potential [mutant phenotype: PMID 28575130]
2. activity of Ndp [mutant phenotype: PMID 28575130]
   is causally upstream of or within blood vessel remodeling [mutant phenotype: PMID 28575130]
3. activity of Ndp [mutant phenotype: PMID 28575130]
   is causally upstream of or within retinal blood vessel morphogenesis [mutant phenotype: PMID 28575130]
4. activity of Ndp [mutant phenotype: PMID 28575130]
   is causally upstream of or within retina blood vessel maintenance [mutant phenotype: PMID 28575130]
5. activity of Ndp [mutant phenotype: PMID 28575130]
   is causally upstream of or within retina vasculature development in camera-type eye [mutant phenotype: PMID 28575130]

Gene products: Ndp

Model: Ndp mouse PMID:28575130